# Bpro_5109 regulon

Organism: Polaromonas sp. JS666
Source: RegPrecise 3
Regulator type: Transcription factor
Regulation mode: repressor
Size: 3 genes in 1 operons
Method: comparative genomics reconstruction; positions are relative to the first gene's start codon

Regulated operons:
- Bpro_5109-Veis_4522-Veis_4523. Sites: ACGTGAATACGTATTCACAG at -80 (score 5.7); TTATGACTACGTATTCAAAA at -26 (score 6). Genes: Bpro_5109: Predicted transcriptional regulator, LacI family; Veis_4522 (Bpro_5110): Putative membrane protein; Veis_4523 (Bpro_5111): Putative dehydratase.

Biological process: Sugar utilization
Regulator family: LacI
Regulator locus tag: Bpro_5109
Regulog: Bpro_5109 - Comamonadaceae
